MNXR193242: reaction in the MetaNetX namespace

Reaction: 8 malonyl-CoA + 8 H(+) + a holo acp domain within a [polyketide synthase] = [pks]-atrochrysone thioester + 8 CO2 + 8 CoA + 2 H2O
Mass and charge balanced.
EC numbers: 2.3.1

The same reaction in each source database:
- MetaCyc RXN-21593: a holo acp domain within a [polyketide synthase] + 8 malonyl-CoA + 8 H+ => [pks]-atrochrysone thioester + 8 coenzyme A + 8 CO2 + 2 H2O
